Pathway: glycogen biosynthesis
Organism: Nitratidesulfovibrio vulgaris (strain DSM 19637 / Miyazaki F) (Desulfovibrio vulgaris)

Class: Glycan biosynthesis

Member: Glycogen synthase, gene glgA (DvMF_0841), UniProt B8DL94, EC 2.4.1.21
  [(1->4)-alpha-D-glucosyl](n) + ADP-alpha-D-glucose = [(1->4)-alpha-D-glucosyl](n+1) + ADP + H(+) [RHEA:18189]
  Function: Synthesizes alpha-1,4-glucan chains using ADP-glucose.
  Evidence for the pathway: by sequence model
